indoline
organism not stated, Comparative Toxicogenomics Database, MeSH C057812

Interactions in context:
- [Thiazoles binds to indoline] which results in decreased activity of NFE2L2 protein (PMID 35870111)
